Class: enzyme

Ligands:
LY134046 (inhibitor, inhibition; pKi 7.6; human; PMID 6268095)

Target: Phenylethanolamine N-methyltransferase
Family: Catecholamine turnover
Genes: human PNMT; mouse Pnmt; rat Pnmt